Organism: Homo sapiens
Source: miRTarBase
Content: experimentally tested microRNA to target interactions; genes are those of the organism named

Repressed targets with strong evidence (1):
- MAP2K3 (mitogen-activated protein kinase kinase 3): Luciferase reporter assay, Flow cytometry; PMID 31585536, 26996129

Weak evidence from qRT-PCR, PMID 25520758 (1):
- PDCD4 (programmed cell death 4)

microRNA: mmu-miR-21a-5p
